2-acylglycero-3-phosphate

SwissLipids class SLM:000001140.
Abbreviation: LPA
Synonyms: Lysophosphatidate
Parent class: Monoacylglycero-3-phosphate
Formula: C4H6O7PR
SMILES: OCC(COP([O-])([O-])=O)OC([*])=O
ChEBI: CHEBI:78167
Subclasses: 2-acyl-sn-glycero-3-phosphate
Lipid structures in the class: 64